aerobic respiration -- electron donors reaction list

Organism: Mus musculus
Source: MouseCyc (gene list; steps from MetaCyc)

Reactions in order:
1. 5 H+ [in] + NADH [in] + a ubiquinone <=> 4 H+ [out] + NAD+ [in] + a ubiquinol (EC 7.1.1.2; NADH-DEHYDROG-A-RXN; location: inner membrane (sensu Gram-negative Bacteria))
2. an electron-transfer quinone + (S)-lactate [in] => an electron-transfer quinol + pyruvate [in] (EC 1.1.5; L-LACTDEHYDROGFMN-RXN; location: inner membrane (sensu Gram-negative Bacteria))
3. a ubiquinone + (R)-lactate [in] => a ubiquinol + pyruvate [in] (EC 1.1.5.12; DLACTDEHYDROGFAD-RXN; location: inner membrane (sensu Gram-negative Bacteria))
4. a ubiquinone + succinate => a ubiquinol + fumarate (EC 1.3.5.1; SUCCINATE-DEHYDROGENASE-(UBIQUINONE)-RXN)
5. sn-glycerol 3-phosphate + ubiquinone-8 => ubiquinol-8 + glycerone phosphate (EC 1.1.5.3; GLYC3PDEHYDROG-RXN)

Genes (7): Gpd2, Gpd1, Sdhd, Sdhc, Sdhb, Sdha, Ldhd

Identifier: AERESPDON-PWY
Pathway class: Aerobic Respiration
Expected taxonomic range: Eukaryota; Bacteria; Archaea
Evidence in the reference record: computational
